Reaction class: C1x-C1y:*-N1b:C1x+C1x-C1x+C1x; C5x-C1y:*-*:C1x+C1y+O5x-C1x+C1y+O7a; O5x-O7a:*-C7a:C5x-C1y
KEGG reaction class RC02216 (atom-type changes at the reaction centre, the different atoms and the matched atoms)

## Substrate-product pairs
Slaframine / 1-Indolizidinone

## Reactions
1-Indolizidinone <=> Slaframine (R08417)

## Pathways
Biosynthesis of secondary metabolites (rn01110)
